Organism: Homo sapiens

Subunits
Interleukin enhancer-binding factor 3 (ILF3, UniProt Q12906). May facilitate double-stranded RNA-regulated gene expression at the level of post-transcription. Can act as a translation inhibitory protein which binds to coding sequences of acid beta-glucosidase (GCase) and other mRNAs and functions at the initiation phase of GCase mRNA translation, probably by inhibiting its binding to polysomes. Can regulate protein arginine N-methyltransferase 1 activity. May regulate transcription of the IL2 gene during T-cell activation. Can promote the formation of stable DNA-dependent protein kinase holoenzyme complexes on DNA. The phosphorylated form at Thr-188 and Thr-315, in concert with EIF2AK2/PKR can inhibit vesicular stomatitis virus (VSV) replication (By similarity).
Exportin-5 (XPO5, UniProt Q9HAV4). Mediates the nuclear export of micro-RNA precursors, which form short hairpins. Also mediates the nuclear export of synthetic short hairpin RNAs used for RNA interference, and adenovirus VA1 dsRNA. In some circumstances can also mediate the nuclear export of deacylated and aminoacylated tRNAs. Specifically recognizes dsRNAs that lack a 5'-overhang in a sequence- independent manner, have only a short 3'-overhang, and that have a double-stranded length of at least 15 base-pairs. Binding is dependent on Ran-GTP

Enzyme or complex: ILF3-XPO5 complex